A compound

Properties
Formula: C19H25ClO2
Exact mass: 320.1543
Mol weight: 320.85

This compound is 16beta-Chloroandrost-4-ene-3,17-dione.
KEGG compound C15010

Cross-references
PubChem: 17396007
ChEBI: 79533
J-GLOBAL: J2.791.527B
